aromatic alcohol:oxygen oxidoreductase
KEGG reaction R01491

Equation
Aromatic primary alcohol + Oxygen <=> Aromatic aldehyde + Hydrogen peroxide

Compounds
Oxygen (C00007, O2)
Hydrogen peroxide (C00027, H2O2)
Aromatic aldehyde (C00193, C7H6O)
Aromatic primary alcohol (C03485, C7H8O)

Substrate-product pairs
Aromatic aldehyde / Aromatic primary alcohol (RC00116)
Oxygen / Hydrogen peroxide (RC02755)

Enzymes
aryl-alcohol oxidase (EC 1.1.3.7)

Comment
general reaction

Cross-references
RHEA: 17544
